MNXR204481: reaction in the MetaNetX namespace

Reaction: S-adenosyl-L-homocysteine (MNXM1102167) + cerivastatin-M22 (MNXM1582203) + H(+) (MNXM1) + H2O (WATER) = S-adenosyl-L-methionine (MNXM1363767) + cerivastatin-M1 (MNXM1582202)
Mass and charge balanced.
Compounds:
- S-adenosyl-L-homocysteine (MNXM1102167; chebi:57856), C14H20N6O5S, charge 0, SMILES NC1=NC=NC2=C1N=CN2[C@@H]1O[C@H](CSCC[C@H]([NH3+])C(=O)[O-])[C@@H](O)[C@H]1O
- cerivastatin-M22 (MNXM1582203; vmhM:crvsm22), C25H29FNNaO4, charge 0, SMILES CC(C)C1=NC(C(C)C)=C(C=CC2CC([O-])CC(=O)O2)C(C2=CC=C(F)C=C2)=C1CO.[Na+]
- H(+) (MNXM1; mnx:PROTON), H, charge 1, SMILES [H+]
- H2O (WATER; mnx:WATER), H2O, charge 0, SMILES [H]O[H]
- S-adenosyl-L-methionine (MNXM1363767; chebi:59789), C15H23N6O5S, charge 1, SMILES C[S+](CC[C@H]([NH3+])C(=O)[O-])C[C@H]1O[C@@H](N2C=NC3=C2N=CN=C3N)[C@H](O)[C@@H]1O
- cerivastatin-M1 (MNXM1582202; vmhM:crvsm1), C24H29FNNaO5, charge 0, SMILES CC(C)C1=NC(C(C)C)=C(CO)C(C2=CC=C(F)C=C2)=C1C=CC(O)CC(O)C(=O)[O-].[Na+]

The same reaction in each source database:
- VMH CRVSM1SPhc: Water + h + S-Adenosyl-L-homocysteine + cerivastatin-M22 => S-Adenosyl-L-methionine + cerivastatin-M1
